Relations of Homo sapiens NUF2 in Comparative Toxicogenomics Database, through Pathway Commons
Gene-to-gene relations here were derived automatically, often by joining two papers through a shared chemical. They need not mean that one gene acts on the other.

NUF2 has its expression controlled by IFNA1 [PMID 20370541]; IFNA13 [PMID 20370541].
NUF2 has its state changed by AQP7 [PMID 11972053, 32406909]; AQP9 [PMID 11972053, 19341753, 32406909]; AS3MT [PMID 28537708, 32406909]; CTSL [PMID 23968587, 32406909]; GSTO1 [PMID 16930657, 32406909]; PNP [PMID 12928150, 19248796, 32406909]; SLCO1B1 [PMID 16479312, 32406909].
NUF2 is affected by (-)-epigallocatechin 3-gallate [PMID 22079256]; 17beta-estradiol [PMID 18310284, 20106945]; 2,3,7,8-tetrachlorodibenzodioxine [PMID 21632981, 32109520, 34747641]; 2-methylcholine [PMID 21179406]; 2-palmitoylglycerol [PMID 37199045]; CGP 52608 [PMID 28238834]; FR900359 [PMID 37730182]; N-Nitrosopyrrolidine [PMID 32234424]; Resveratrol [PMID 23557933]; T-2 toxin [PMID 31299295, 34581912]; Vincristine [PMID 23649840]; acrylamide [PMID 32763439]; aflatoxin B1 [PMID 20106945, 27153756, 32234424]; aflatoxin M1 [PMID 30928695]; all-trans-retinoic acid [PMID 33167477]; aristolochic acid A [PMID 33212167]; arsenite(3-) [PMID 32406909]; azathioprine [PMID 22623647]; benzo[a]pyrene [PMID 20064835]; benzo[a]pyrene diol epoxide I [PMID 20018196, 20382639]; bisphenol A [PMID 25181051, 29275510]; butanal [PMID 30002397]; cadmium atom [PMID 21120746]; calcitriol [PMID 21592394]; cannabidiol [PMID 27918106].
NUF2 is affected by copper(II) oxide [PMID 22077320]; copper(II) sulfate [PMID 19549813]; cyclosporin A [PMID 20106945, 21632981]; deguelin [PMID 33512557]; diallyl trisulfide [PMID 34995734]; dicrotophos [PMID 28302478]; dioxygen [PMID 26516004]; disodium selenite [PMID 24383545]; doxorubicin [PMID 30031762]; folic acid [PMID 24657277]; heptanal [PMID 30002397]; hexanal [PMID 30002397]; hydrogen peroxide [PMID 21179406]; leflunomide [PMID 24136188, 28988120]; lucanthone [PMID 21148553]; methotrexate [PMID 24657277]; nickel atom [PMID 25583101]; nonanal [PMID 30002397]; octanal [PMID 30002397]; paracetamol [PMID 22230336, 29067470]; pentanal [PMID 30002397]; phytoestrogen [PMID 18310284]; potassium chromate [PMID 22079256]; progesterone [PMID 21795739]; propanal [PMID 26079696, 30002397].
NUF2 is affected by quercetin [PMID 21632981]; rotenone [PMID 33512557]; silicon dioxide [PMID 23806026]; sodium arsenite [PMID 29301061, 29361514]; sunitinib [PMID 31533062]; testosterone [PMID 21592394]; triclosan [PMID 30510588]; troglitazone [PMID 19140230]; zidovudine [PMID 20370541].
NUF2 is in a complex with G3BP1; RORA.